Establishment of Quantitatively Regulating Expression Cassette with sgRNA Targeting BIRC5 to Elucidate the Synergistic Pathway of Survivin with P-Glycoprotein in Cancer Multi-Drug Resistance
The Establishment of Quantitatively Regulating Expression Cassette with sgRNA Targeting BIRC5 to Elucidate the Synergistic Pathway of Survivin with P-Glycoprotein in Cancer Multi-Drug Resistance. Changping Deng, et al. Front Cell Dev Biol. 2021;9:797005. PMC8762277, F7

The establishment of quantitatively regulated Survivin-expressing cell lines enabled the exploration of chemosensitization mechanism in breast cancer cells.
